Organism: Homo sapiens
EC: 3.2.2.6
Specific function: Receptor for interleukin-36 (IL36A, IL36B and IL36G). After binding to interleukin-36 associates with the coreceptor IL1RAP to form the interleukin-36 receptor complex which mediates interleukin-36-dependent activation of NF-kappa-B, MAPK and other pathways (By similarity). The IL-36 signaling system is thought to be present in epithelial barriers and to take part in local inflammatory response; it is similar to the IL-1 system. Seems to be involved in skin inflammatory response by induction of the IL-23/IL-17/IL-22 pathway.
Domains: TIR (PF01582), Ig_2 (PF13895), Ig_6 (PF18452)

Pathways:
Cytokine-cytokine receptor interaction (map04060)

Gene Ontology:
Biological process: cytokine-mediated signaling pathway; cellular response to cytokine stimulus; cellular defense response; positive regulation of interleukin-6 production; positive regulation of T cell differentiation; innate immune response; regulation of inflammatory response; inflammatory response; signal transduction
Cellular component: plasma membrane; integral to plasma membrane
Molecular function: NAD(P)+ nucleosidase activity; interleukin-1, type I, activating receptor activity; interleukin-1 receptor activity; NAD+ nucleotidase, cyclic ADP-ribose generating

References:
PMID 15815621, PMID 15489334, PMID 11466363, PMID 10882729, PMID 8898719, PMID 16646978, PMID 24829417

Protein: Interleukin-1 receptor-like 2 (gene IL1RL2, UniProt Q9HB29, HMDBP12396); also called IL-36 receptor, Interleukin-1 receptor-related protein 2, IL-36R, IL-1Rrp2, IL1R-rp2